MNXR169596: [ribulose-bisphosphate carboxylase]-lysine N-methyltransferase

Reaction: L-lysyl-[ribulose-1,5-bisphosphate carboxylase] (MNXM1090580) + 3 S-adenosyl-L-methionine (MNXM1363767) = N(6),N(6),N(6)-trimethyl-L-lysyl-[ribulose-1,5-bisphosphate carboxylase] (MNXM1090581) + 3 S-adenosyl-L-homocysteine (MNXM1102167)
Not balanced or not checked.
Compounds:
- L-lysyl-[ribulose-1,5-bisphosphate carboxylase] (MNXM1090580; rheaG:12858)
- S-adenosyl-L-methionine (MNXM1363767; chebi:59789), C15H23N6O5S, charge 1, SMILES C[S+](CC[C@H]([NH3+])C(=O)[O-])C[C@H]1O[C@@H](N2C=NC3=C2N=CN=C3N)[C@H](O)[C@@H]1O
- N(6),N(6),N(6)-trimethyl-L-lysyl-[ribulose-1,5-bisphosphate carboxylase] (MNXM1090581; rheaG:12859)
- S-adenosyl-L-homocysteine (MNXM1102167; chebi:57856), C14H20N6O5S, charge 0, SMILES NC1=NC=NC2=C1N=CN2[C@@H]1O[C@H](CSCC[C@H]([NH3+])C(=O)[O-])[C@@H](O)[C@H]1O
EC numbers: 2.1.1.127 ([ribulose-bisphosphate carboxylase]-lysine N-methyltransferase)

The same reaction in each source database:
- Rhea 50996: L-lysyl-[ribulose-1,5-bisphosphate carboxylase] + 3 S-adenosyl-L-methionine = N(6),N(6),N(6)-trimethyl-L-lysyl-[ribulose-1,5-bisphosphate carboxylase] + 3 S-adenosyl-L-homocysteine + 3 H(+)
